Reaction: Arsenite AsH3O3 (MNXM164569) [side 1] = Arsenite AsH3O3 (MNXM164569) [side 2]
Mass and charge balanced. Transport between compartments.
Compounds:
- Arsenite AsH3O3 (MNXM164569; biggM:arsni2)

The same reaction in each source database:
- BiGG: Arsenite AsH3O3 [extracellular] = Arsenite AsH3O3 [cytosol]
- BiGG: Arsenite AsH3O3 [model boundary] = Arsenite AsH3O3 [extracellular]

Names: Arsenite transporter via uniport; Arsenite exchange

Source identifiers: BiGG ARSt1, BiGG EX_arsni2_e
MetaNetX MNXR95965
